Reaction: 1-hydroxy-2-naphthoate (MNXM1091677) + O2 (MNXM735438) = H(+) (MNXM1) + (3Z)-4-(2-carboxyphenyl)-2-oxobut-3-enoate (MNXM2577)
Mass and charge balanced.
Compounds:
- 1-hydroxy-2-naphthoate (MNXM1091677; chebi:15992), C11H7O3, charge -1, SMILES O=C([O-])C1=CC=C2C=CC=CC2=C1O
- O2 (MNXM735438; chebi:15379), O2, charge 0, SMILES O=O
- H(+) (MNXM1; mnx:PROTON), H, charge 1, SMILES [H+]
- (3Z)-4-(2-carboxyphenyl)-2-oxobut-3-enoate (MNXM2577; chebi:58794), C11H6O5, charge -2, SMILES O=C([O-])C(=O)/C=C\C1=C(C(=O)[O-])C=CC=C1

The same reaction in each source database:
- KEGG: 1-Hydroxy-2-naphthoate + Oxygen <=> (3Z)-4-(2-Carboxyphenyl)-2-oxobut-3-enoate
- Rhea: 1-hydroxy-2-naphthoate + O2 = (3Z)-4-(2-carboxyphenyl)-2-oxobut-3-enoate + H(+)
- ModelSEED: O2 + 1-Hydroxy-2-naphthoate = H+ + cis-2'-Carboxybenzalpyruvate

Names: 1-hydroxy-2-naphthoate:oxygen 1,2-oxidoreductase (decyclizing); R07657; 1-hydroxy-2-naphthoate 1,2-dioxygenase
EC numbers: 1.13.11.38 (1-hydroxy-2-naphthoate 1,2-dioxygenase)
Source identifiers: KEGG R07657, Rhea 14749, ModelSEED rxn07472
MetaNetX MNXR111255
